Receptor: Htr1d
Organism: Mus musculus
Protein name: 5-hydroxytryptamine receptor 1D

Ligands in cell-cell communication lists:
- Tph1 (Tryptophan 5-hydroxylase 1): listed by Cain 2020, LIANA mouse consensus, NicheNet v1, OmniPath ligrecextra; stimulation; PMID 32196115
- 5-HT-DOPA (made or released through Ddc): listed by CellChatDB v2; SerotoninDopamin signalling; non-protein signaling
- 5HT (made or released through Tph1+Tph2+Ddc+Slc18a1+Slc18a2): listed by NeuronChatDB; Neurotransmitter
- Agt (Angiotensinogen): listed by NicheNet v1; predicted
- Anxa1 (Annexin A1): listed by NicheNet v1; predicted
- Apln (Apelin): listed by NicheNet v1; predicted
- App (Amyloid-beta precursor protein): listed by NicheNet v1; predicted
- C3 (Complement C3): listed by NicheNet v1; predicted
- Ccl19 (C-C motif chemokine 19): listed by NicheNet v1; predicted
- Ccl20 (C-C motif chemokine 20): listed by NicheNet v1; predicted
- Ccl21a (C-C motif chemokine 21a): listed by NicheNet v1; predicted
- Ccl25 (C-C motif chemokine 25): listed by NicheNet v1; predicted
- Ccl28 (C-C motif chemokine 28): listed by NicheNet v1; predicted
- Ccl5 (C-C motif chemokine 5): listed by NicheNet v1; predicted
- Cort (Cortistatin): listed by NicheNet v1; predicted
- Cxcl1 (Growth-regulated alpha protein): listed by NicheNet v1; predicted
- Cxcl10 (C-X-C motif chemokine 10): listed by NicheNet v1; predicted
- Cxcl11 (C-X-C motif chemokine 11): listed by NicheNet v1; predicted
- Cxcl12 (Stromal cell-derived factor 1): listed by NicheNet v1; predicted
- Cxcl13 (C-X-C motif chemokine 13): listed by NicheNet v1; predicted
- Cxcl16 (C-X-C motif chemokine 16): listed by NicheNet v1; predicted
- Cxcl2 (C-X-C motif chemokine 2): listed by NicheNet v1; predicted
- Cxcl5 (C-X-C motif chemokine 5): listed by NicheNet v1; predicted
- Cxcl9 (C-X-C motif chemokine 9): listed by NicheNet v1; predicted
- Gal (Galanin peptides): listed by NicheNet v1; predicted
- Gm13306: listed by NicheNet v1; predicted
- Hc: listed by NicheNet v1; predicted
- Hebp1 (Heme-binding protein 1): listed by NicheNet v1; predicted
- Insl5 (Insulin-like peptide INSL5): listed by NicheNet v1; predicted
- Kng1 (Kininogen-1): listed by NicheNet v1; predicted
- Nms (Neuromedin-S): listed by NicheNet v1; predicted
- Nmu (Neuromedin-U): listed by NicheNet v1; predicted
- Npb (Neuropeptide B): listed by NicheNet v1; predicted
- Npw: listed by NicheNet v1; predicted
- Npy (Pro-neuropeptide Y): listed by NicheNet v1; predicted
- Pdyn (Proenkephalin-B): listed by NicheNet v1; predicted
- Penk (Proenkephalin-A): listed by NicheNet v1; predicted
- Pf4 (Platelet factor 4): listed by NicheNet v1; predicted
- Pmch (Pro-MCH): listed by NicheNet v1; predicted
- Pnoc (Prepronociceptin): listed by NicheNet v1; predicted
- Pomc (Pro-opiomelanocortin): listed by NicheNet v1; predicted
- Ppbp: listed by NicheNet v1; predicted
- Ppy (Pancreatic polypeptide prohormone): listed by NicheNet v1; predicted
- Pyy (Peptide YY): listed by NicheNet v1; predicted
- Rln3 (Relaxin-3): listed by NicheNet v1; predicted
- S100a10 (Protein S100-A10): listed by ConnectomeDB2025; PMID 19211900
- Saa1 (Serum amyloid A-1 protein): listed by NicheNet v1; predicted
- Serotonin: listed by MEBOCOST; metabolite receptor; PMID 20581837
- Sst (Somatostatin): listed by NicheNet v1; predicted
- Tph1+Slc18a1: listed by CellChatDB v2; 5-HT signalling; non-protein signaling; PMID 23328530
- Tph1+Slc18a2: listed by CellChatDB v2; 5-HT signalling; non-protein signaling; PMID 23328530
- Tph1+Slc6a4: listed by CellChatDB v2; 5-HT signalling; non-protein signaling; PMID 23328530
- Tph2+Slc18a1: listed by CellChatDB v2; 5-HT signalling; non-protein signaling; PMID 23328530
- Tph2+Slc18a2: listed by CellChatDB v2; 5-HT signalling; non-protein signaling; PMID 23328530
- Tph2+Slc6a4: listed by CellChatDB v2; 5-HT signalling; non-protein signaling; PMID 23328530